Reaction: NADH (MNXM10) + H(+) (MNXM1) + 3-hydroxypyruvate (MNXM392) + NH4(+) (MNXM729302) = L-serine (MNXM737787) + NAD(+) (MNXM8) + H2O (WATER)
Mass and charge balanced.
Compounds:
- NADH (MNXM10; chebi:57945), C21H27N7O14P2, charge -2, SMILES NC(=O)C1=CN([C@@H]2O[C@H](COP(=O)([O-])OP(=O)([O-])OC[C@H]3O[C@@H](N4C=NC5=C4N=CN=C5N)[C@H](O)[C@@H]3O)[C@@H](O)[C@H]2O)C=CC1
- H(+) (MNXM1; mnx:PROTON), H, charge 1, SMILES [H+]
- 3-hydroxypyruvate (MNXM392; chebi:17180), C3H3O4, charge -1, SMILES O=C([O-])C(=O)CO
- NH4(+) (MNXM729302; chebi:28938), H4N, charge 1, SMILES [H][N+]([H])([H])[H]
- L-serine (MNXM737787; chebi:33384), C3H7NO3, charge 0, SMILES [NH3+][C@@H](CO)C(=O)[O-]
- NAD(+) (MNXM8; chebi:57540), C21H26N7O14P2, charge -1, SMILES NC(=O)C1=CC=C[N+]([C@@H]2O[C@H](COP(=O)([O-])OP(=O)([O-])OC[C@H]3O[C@@H](N4C=NC5=C4N=CN=C5N)[C@H](O)[C@@H]3O)[C@@H](O)[C@H]2O)=C1
- H2O (WATER; mnx:WATER), H2O, charge 0, SMILES [H]O[H]

The same reaction in each source database:
- KEGG: L-Serine + NAD+ + H2O <=> Hydroxypyruvate + Ammonia + NADH + H+
- MetaCyc: NAD+ + H2O + L-serine <= H+ + ammonium + NADH + 3-hydroxypyruvate
- Rhea: L-serine + NAD(+) + H2O = 3-hydroxypyruvate + NH4(+) + NADH + H(+)
- ModelSEED: H2O + NAD + L-Serine = NADH + NH3 + H+ + Hydroxypyruvate
- ModelSEED: H2O + NAD + L-Serine = NADH + H+ + Hydroxypyruvate + NH4+

Names: L-serine:NAD+ oxidoreductase (deaminating); L-serine:NAD oxidoreductase (deaminating); L-serine:NAD+ 2-oxidoreductase (deaminating); R00581; serine 2-dehydrogenase; serine dehydrogenase
EC numbers: 1.4.1.7 (serine 2-dehydrogenase)
Source identifiers: KEGG R00581, MetaCyc SERINE-DEHYDROGENASE-RXN, Rhea 20884, ModelSEED rxn00419, ModelSEED rxn47928
MetaNetX MNXR106590
